CEP250 (Homo sapiens): relations recorded in PhosphoSitePlus

CEP250 has its phosphorylation controlled by NEK2 [PMID 21076410, 21712546, 21723128, 23749302, 25660448, 32606248]; SIK2 [PMID 20708153, 23749302].